MNXR165258: reaction in the MetaNetX namespace

Reaction: acetyl-CoA (MNXM1104266) + alpha-L-Fuc-(1->3)-alpha-D-Glc-PP-Und (MNXM819620) = CoA (MNXM727276) + 2/3-O-Ac-alpha-L-Fuc-(1->3)-alpha-D-Glc-PP-Und (MNXM819621)
Mass and charge balanced.
Compounds:
- acetyl-CoA (MNXM1104266; chebi:57288), C23H34N7O17P3S, charge -4, SMILES CC(=O)SCCNC(=O)CCNC(=O)[C@H](O)C(C)(C)COP(=O)([O-])OP(=O)([O-])OC[C@H]1O[C@@H](N2C=NC3=C2N=CN=C3N)[C@H](O)[C@@H]1OP(=O)([O-])[O-]
- alpha-L-Fuc-(1->3)-alpha-D-Glc-PP-Und (MNXM819620; metacycM:CPD0-2660), C67H110O16P2, charge -2, SMILES C/C=C(/C)CC/C=C(/C)CC/C=C(/C)CC/C=C(/C)CC/C=C(/C)CC/C=C(/C)CC/C=C(/C)CC/C=C(/C)CC/C=C(\C)CC/C=C(\C)CC/C=C(\C)COP(=O)([O-])OP(=O)([O-])O[C@H]1O[C@H](CO)[C@@H](O)[C@H](O[C@@H]2O[C@@H](C)[C@@H](O)[C@@H](O)[C@@H]2O)[C@H]1O
- CoA (MNXM727276; chebi:57287), C21H32N7O16P3S, charge -4, SMILES CC(C)(COP(=O)([O-])OP(=O)([O-])OC[C@H]1O[C@@H](N2C=NC3=C2N=CN=C3N)[C@H](O)[C@@H]1OP(=O)([O-])[O-])[C@@H](O)C(=O)NCCC(=O)NCCS
- 2/3-O-Ac-alpha-L-Fuc-(1->3)-alpha-D-Glc-PP-Und (MNXM819621; metacycM:CPD0-2661), C69H112O17P2, charge -2, SMILES C/C=C(/C)CC/C=C(/C)CC/C=C(/C)CC/C=C(/C)CC/C=C(/C)CC/C=C(/C)CC/C=C(/C)CC/C=C(/C)CC/C=C(\C)CC/C=C(\C)CC/C=C(\C)COP(=O)([O-])OP(=O)([O-])O[C@H]1O[C@H](CO)[C@@H](O)[C@H](O[C@@H]2O[C@@H](C)[C@@H](O)[C@@H](O)[C@@H]2OC(C)=O)[C@H]1O
EC numbers: 2.3.1

The same reaction in each source database:
- MetaCyc RXN0-7342: acetyl-CoA + alpha-L-Fuc-(1->3)-alpha-D-Glc-PP-Und => 2/3-O-Ac-alpha-L-Fuc-(1->3)-alpha-D-Glc-PP-Und + coenzyme A
